MNXR156613: EX M01820

Reaction: Fatty-Acid-VLDL-Pool (MNXM1089015) [side 1] = Fatty-Acid-VLDL-Pool (MNXM1089015) [side 2]
Mass and charge balanced. Transport between compartments.
Compounds:
- Fatty-Acid-VLDL-Pool (MNXM1089015; biggM:M01820), CHO2*, charge 0, SMILES [*]C(=O)O

The same reaction in each source database:
- BiGG EX_M01820_e (EX M01820): Fatty-Acid-VLDL-Pool [model boundary] = Fatty-Acid-VLDL-Pool [extracellular]
